Automatic matches of the figure's words to Homo sapiens gene names (unchecked): IL15RA, JAK1, STAT3, JAK3

Caption: IL-15 and its therapeutic applications. (a) The structure and downstream signaling of IL-15 and its receptor complex. IL-15 is trans-presented on antigen-presenting cells by IL-15Rα, which interacts with the β chain (IL-2/15Rβ) and common γ chain (γc) complex on effector cells. Upon activation, the β and γc receptor triggers the intracellular signaling of the Janus kinase pathway, which stimulates the signal transducer and activator of transcription (STAT) proteins downstream. The phosphorylated STATs relocate to the nucleus, modifying gene expression. (b) IL-15 derivatives and their structure. From left, Escherichia coli-derived IL-15 monomer (sch rhIL-15), Receptor-Linker-IL-15 fusion protein consisting of IL-15 linked to the sushi domain of IL-15Rα (RLI), IL-15 heterodimer with soluble IL-15Rα (hetIL-15/NIZ985), another form of hetIL-15 where C-terminus of IL-15Rα is linked to the Fc region of human IgG1 (hetIL-15Fc), N72D mutant and human Il-15Rα sushi domain-Fc fusion protein (N-803/ALT-803) and polyethylene glycol-conjugate of rhIL-15 (NKTR-255). (c) IL-15 armored immune cells. The starting population of T, NK, γδT, iNKT cells collected from healthy donors are engineered and differentiated into therapeutic cells armored with soluble IL-15 (sIL-15) and CAR, or membrane-bound IL-15 (mbIL-15) and CAR. Co-expressing IL-15 or mbIL-15 with CAR enhances immune cells proliferation and expansion, increases anti-tumor activity and effectiveness, improves viability and cellular fitness, and increases stem memory.
Paper: Interleukin 15 in Cell-Based Cancer Immunotherapy. Yang Zhou, et al. Int J Mol Sci. 2022 Jul;23(13):7311. PMC9266896, F1
Pathway figure: Interleukin 15 in Cell-Based Cancer Immunotherapy
